Biosynthetic pathway to validamycin A and characterization of VldB, VldE, and VldH
Pseudoglycosyltransferase Catalyzes Non-Glycosidic C-N Coupling in Validamycin A Biosynthesis. Shumpei Asamizu, et al. J Am Chem Soc. ;133(31):12124-12135. PMC3162038, SF2

Automatic matches of the figure's words to Homo sapiens gene names (unchecked): LDHA, LDHB, LDHC, MAX, MTG1, PAEP, PREP, PTPN22, PNP, PPY
